Eml4 (MGI:MGI:1926048)
GO-CAM causal activity model. Organism: Mus musculus.

Annotated activities:
- Eml4 acts causally upstream of or within negative regulation of microtubule depolymerization [PMID 17196341]
Other statements:
- Eml4 (located in microtubule cytoskeleton) [PMID 17196341]
- Eml4 (located in mitotic spindle) [PMID 17196341]